Relations of Homo sapiens BPNT1 in Recon X, through Pathway Commons
These relations were computed from reaction records, so a cited paper may support only one of the underlying steps.

BPNT1 catalyses a step that follows the step catalysed by GAL3ST1 [PMID 1330860, 8830034, 10224133]; GLYCTK [PMID 4561013, 10224133, 12815048]; SLC35B2 [PMID 10224133, 12716889]; SULT1A2 [PMID 447677, 8697101, 9566739, 9852044, 10224133, 11154739 and 4 more]; SULT1E1 [PMID 1588921, 2268288, 6950087, 7678732, 7779757, 8126143 and 14 more]; SULT2A1 [PMID 1588921, 2268288, 6950087, 7589785, 7678732, 7779757 and 19 more]; SULT2B1 [PMID 2268288, 8185618, 9799594, 10224133, 11416019, 11457664 and 3 more]; SULT4A1 [PMID 8126143, 8697101, 8767510, 9463486, 9566739, 9852044 and 7 more].
BPNT1 catalyses a step that precedes the step catalysed by AACS [PMID 10224133, 12623130]; ACSL1 [PMID 10224133, 15292367]; ACSL3 [PMID 10224133, 15292367]; ACSL4 [PMID 10224133, 15292367]; AK1 [PMID 10224133]; AK5 [PMID 9434148, 10215863, 10224133]; AK7 [PMID 10224133]; ALDH1A3 [PMID 10224133, 11579996, 11946484]; ALDH3A1 [PMID 10224133, 11579996, 11946484]; ALDH3B1 [PMID 10224133, 11579996, 11946484]; ALDH3B2 [PMID 10224133, 11579996, 11946484]; AMPD1 [PMID 1400401, 1429593, 2345176, 9857047, 10224133]; AMPD2 [PMID 1400401, 1429593, 2345176, 7646062, 9857047, 10224133 and 1 more]; AMPD3 [PMID 1400401, 1429593, 2345176, 9857047, 10224133]; BAAT [PMID 10224133, 11980911]; FASN [PMID 9759482, 10224133, 14598172, 18406340]; GPD2 [PMID 1924964, 2009071, 2884217, 7341659, 10224133, 10843999]; LEFTY1 [PMID 438652, 6173037, 10224133, 10749848, 10884298, 15026425]; NT5C2 [PMID 10224133, 11133996]; OXSM [PMID 9759482, 10224133, 14598172, 18406340]; PRPS1 [PMID 10224133]; PRPS2 [PMID 10224133]; PYCR1 [PMID 438652, 6173037, 10224133, 10749848, 10884298, 15026425]; PYCR2 [PMID 438652, 6173037, 10224133, 10749848, 10884298, 15026425]; PYCR3 [PMID 438652, 6173037, 10224133, 10749848, 10884298, 15026425].
BPNT1 catalyses a step that precedes the step catalysed by SLC27A2 [PMID 10224133].
BPNT1 controls consumption of 3'-phosphonato-5'-adenylyl sulfate(4-) [PMID 10224133]; adenosine 3',5'-bismonophosphate(4-) [PMID 10224133].
BPNT1 controls production of 5'-adenylyl sulfate(2-) [PMID 10224133]; adenosine 5'-monophosphate [PMID 10224133].